Reaction: S-Adenosyl-L-methionine + Indole-3-acetate <-> S-Adenosyl-L-homocysteine + Methyl indole-3-acetate (SABIO-RK)

Arabidopsis thaliana: indole-3-acetate O-methyltransferase (EC 2.1.1.278), IAMT1 (Q9FLN8). Source: Structural basis for substrate recognition in the salicylic acid carboxyl methyltransferase family (PMID 12897246).
  Indole-3-acetate + S-Adenosyl-L-methionine => S-Adenosyl-L-homocysteine + Methyl indole-3-acetate; rate law Michaelis-Menten; recombinant; pH 7.5, 25 °C; Km(Indole-3-acetate) 1.3e-05 ± 5.1e-06 M, kcat/Km(Indole-3-acetate) 2200 M^-1 s^-1, concentration(S-Adenosyl-L-methionine) 0.002 M, concentration(unknown compound) 2.5e-06 to 1.3e-05 M, concentration(Indole-3-acetate) 0 to 0.0001 M, kcat 0.028 ± 0.0031 s^-1